Type: protein
Organism: Homo sapiens

Targets:
[this protein] represses the expression of FASLG by transcriptional regulation. PMID 18288644
[this protein] represses the expression of FOXO3 by transcriptional regulation. PMID 18288644
[this protein] represses the expression of FOXO4 by transcriptional regulation. PMID 18288644

Regulator: FOXS1
Identifier: O43638
Protein name: Forkhead box protein S1